CPD-17994 (cpd37122) in ModelSEED biochemistry

formula C32H50N3O10PR2S, charge 0; SMILES *[NH2+][C@@H](COP(=O)([O-])OCC(C)(C)[C@@H](O)C(=O)NCCC(=O)NCCSC(=O)CC(=O)[C@@]1(C)[C@@H]2CC[C@@H](C)C[C@H]2C=C[C@H]1/C=C/C)C(*)=O

MetaCyc CPD-17994

Formed in:
- 8 NADPH + 2 S-Adenosyl-L-methionine + 14 H+ + 8 Malonyl-CoA + ACP <=> 6 H2O + 8 NADP + 8 CoA + 8 CO2 + 2 S-Adenosyl-homocysteine + CPD-17994 (rxn42809)
Consumed in:
- ATP + L-Serine + CPD-17994 <=> PPi + AMP + H+ + ACP + N-desmethylequisetin (rxn48473)